Pathway figure: Interaction between Jak2/Stat5 signaling and the PI3K/Akt1 pathway in mammary epithelial cells
Paper: The two faces of Janus kinases and their respective STATs in mammary gland development and cancer. Kay-Uwe Wagner, et al. J Carcinog. 2011;10:32. PMC3262999, F1
Candidate Homo sapiens genes, from OCR of the figure and alias matching: PRL, PRLR, JAK2, SRC, PDK1, PTEN

Caption: Interaction between Jak2/Stat5 signaling and the PI3K/Akt1 pathway in mammary epithelial cells. Active Stat5 modifies signaling through the PI3 kinase and Akt1 by at least two distinct mechanisms in luminal epithelial cells, i.e. by binding to the regulatory subunit of the PI3 kinase and by enhancing the transcriptional activation of the Akt1 gene from a mammary-specific promoter
